Pathway figure: CGAS-STING signaling pathway
Paper: The regulation of cGAS-STING signaling by RNA virus-derived components. Feiting Xie, et al. Virol J. 2024;21(NA). PMC11064393, F1
Possible Homo sapiens genes, matched automatically to the figure's text: CGAS, TBK1, IRF3

Caption: Schematic diagram of cGAS-STING signaling pathway. (cGAS, as an innate immune sensor, is able to recognize various cytoplasmic dsDNA from pathogens, apoptotic/dead cells, mitochondria, and others. The interaction between cGAS and dsDNA leads to enzymatic activation of cGAS and catalyzing the formation of 2’,3’-cyclic GMP-AMP (cGAMP) from ATP and GTP. cGAMP binds to the dimer of interferon gene stimulatory factor (STING) located on the endoplasmic reticulum (ER) membrane. Then, STING moves from the ER to Golgi body via the ER–Golgi intermediate compartment, and then serves as a signaling platform for TBK1 phosphorylation. TBK1 phosphorylates the C-terminal domains of STING, and then IRF3 is recruited and phosphorylated. Finally, dimerized IRF3 can act as a transcription factor to initiate the transcription of type-I IFN and subsequent induction of ISG expression, eliciting antiviral defense)
